Toll-like receptor signaling pathway
Innate Immunity in the Adult Mammalian Heart: For Whom the Cell Tolls. Douglas L. Mann, et al. Trans Am Clin Climatol Assoc. 2010;121:34-51. PMC2917144, Fig. 1

The Toll-like receptor signaling pathway. (Key: AP1, activator protein 1; HSP-60, heat shock protein 60; IκB, inhibitor of nuclear factor κB; IKKα, inhibitor of nuclear factor κ-B kinase α; IKKβ, inhibitor of nuclear factor κB kinase-β; IKKε, inhibitor of nuclear factor κ-B kinase ε; IKKγ, inhibitor of nuclear factor κ-B kinase γ; IRAK1, interleukin 1 receptor-associated kinase 1; IRAK4, interleukin 1 receptor-associated kinase 4; IRF3, interferon regulatory factor 3; IRF5, interferon regulatory factor 5; JNK, c-jun N-terminal kinase; LPS, lipopolysaccharide; MyD88, myeloid differentiation primary response protein; NF-κB, nuclear factor κB; RIP1, receptor-interacting protein 1; TAB1, TAK1 - binding protein 1; TAB2-TAB3, TAK1-binding proteins 2 and 3; TAK1 (M3K7), transforming growth factor-β-activated kinase 1; TBK1, serine-threonine-protein kinase; TIRAP, TIR domain-containing adaptor protein; TLR4, Toll-like receptor 4; TRAF6, tumor necrosis factor receptor-associated factor 6; TRAM, TRIF-related adaptor molecule; TRIF, TIR-domain-containing adaptor inducing interferon β; Ub, ubiquitin; UB2V1, ubiquitin-conjugating enzyme E2 variant 1; UBE2N, ubiquitin-conjugating enzyme E2N (Reproduced with permission from Frantz, S., Ertl, G., & Bauersachs, J. Mechanisms of disease: Toll-like receptors in cardiovascular disease. Nat. Clin. Pract. Cardiovasc. Med. 4, 444–454, 2007).

Possible Homo sapiens genes, matched automatically to the figure's text: TLR4, MYD88, TIRAP, TRAF6, IRAK1, IRF5, IRAK4, UBE2N, TAB1, TBK1, TAB2, TAB3, IRF3
